Pathway: 7-cyano-7-deazaguanine biosynthesis
Organism: Paraburkholderia xenovorans (strain LB400)

Class: Purine metabolism

Member: 7-cyano-7-deazaguanine synthase, gene queC (Bxeno_A0055), UniProt Q146Z6, EC 6.3.4.20
  7-carboxy-7-carbaguanine + NH4(+) + 2 ATP => 7-cyano-7-carbaguanine + 2 AMP + 2 diphosphate + 2 H(+) [RHEA:27982]
  7-carboxy-7-carbaguanine + ATP + H(+) => 7-carboxyadenylyl-7-carbaguanine + diphosphate [RHEA:85175]
  7-carboxyadenylyl-7-carbaguanine + NH4(+) => 7-amido-7-carbaguanine + AMP + 2 H(+) [RHEA:85179]
  7-amido-7-carbaguanine + ATP => 7-iminomethyladenylyl-7-carbaguanine + diphosphate [RHEA:85183]
  7-iminomethyladenylyl-7-carbaguanine => 7-cyano-7-carbaguanine + AMP + H(+) [RHEA:85187]
  Cofactors: Zn(2+)
  Function: Catalyzes the ATP-dependent conversion of 7-carboxy-7-deazaguanine (CDG) to 7-cyano-7-deazaguanine (preQ(0)).
  Evidence for the pathway: by sequence model
